methionine--tRNA ligase
Rhea reaction RHEA:13481 (part 1 of 3)

Enzyme classification: EC 6.1.1.10, methionine--tRNA ligase
Equation: tRNA(Met) + L-methionine + ATP = L-methionyl-tRNA(Met) + AMP + diphosphate
Participants:
- tRNA(Met): GENERIC:9667; reactive part AMP 3'-end residue (CHEBI:78442)
- L-methionine [L-methionine zwitterion]: CHEBI:57844; formula C5H11NO2S, charge 0; SMILES CSCC[C@H]([NH3+])C(=O)[O-]
- ATP [ATP(4−)]: CHEBI:30616; formula C10H12N5O13P3, charge -4; SMILES Nc1ncnc2c1ncn2[C@@H]1O[C@H](COP(=O)([O-])OP(=O)([O-])OP(=O)([O-])[O-])[C@@H](O)[C@H]1O
- L-methionyl-tRNA(Met): GENERIC:9698; reactive part 3'-(L-methionyl)adenylyl group (CHEBI:78530)
- AMP [adenosine 5'-monophosphate(2−)]: CHEBI:456215; formula C10H12N5O7P, charge -2; SMILES Nc1ncnc2c1ncn2[C@@H]1O[C@H](COP(=O)([O-])[O-])[C@@H](O)[C@H]1O
- diphosphate [diphosphate(3−)]: CHEBI:33019; formula HO7P2, charge -3; SMILES O=P([O-])([O-])OP(=O)([O-])O
Reaction SMILES (left to right): *P(=O)([O-])OC[C@H]1O[C@@H](N2C=NC3=C(N)N=CN=C32)[C@H](O)[C@@H]1O.CSCC[C@H]([NH3+])C(=O)[O-].NC1=NC=NC2=C1N=CN2[C@@H]1O[C@H](COP(=O)([O-])OP(=O)([O-])OP(=O)([O-])[O-])[C@@H](O)[C@H]1O>>*P(=O)([O-])OC[C@H]1O[C@@H](N2C=NC3=C2N=CN=C3N)[C@H](O)[C@@H]1OC(=O)[C@@H]([NH3+])CCSC.NC1=NC=NC2=C1N=CN2[C@@H]1O[C@H](COP(=O)([O-])[O-])[C@@H](O)[C@H]1O.O=P([O-])([O-])OP(=O)([O-])O
Status: approved, chemically balanced.
Gene Ontology function: GO:0004825 methionine-tRNA ligase activity
Cross-references: EcoCyc METHIONINE--TRNA-LIGASE-RXN; MetaCyc METHIONINE--TRNA-LIGASE-RXN; KEGG R03659

Enzymes curated in Swiss-Prot (500 proteins, 490 organisms):
- Acanthamoeba polyphaga mimivirus (APMV): MARS, Methionine--tRNA ligase (Q5UR82; experimental; PMID:17855524)
- Escherichia coli (strain K12): metG, Methionine--tRNA ligase (P00959; physiological direction left-to-right; experimental; PMID:216545, PMID:367445, PMID:4297674, PMID:4581817, PMID:7932711)
- Homo sapiens (Human): MARS1, Methionine--tRNA ligase, cytoplasmic (P56192; experimental; PMID:11714285); MARS2, Methionine--tRNA ligase, mitochondrial (Q96GW9; experimental; PMID:15274629)
- Mycobacterium tuberculosis (strain ATCC 25618 / H37Rv): metG, Methionine--tRNA ligase (P9WFU5; physiological direction left-to-right; experimental; PMID:9607323)
- Saccharomyces cerevisiae (strain ATCC 204508 / S288c) (Baker's yeast): MES1, Methionine--tRNA ligase, cytoplasmic (P00958; experimental; PMID:3312199, PMID:8895587, PMID:9659920); MSM1, Methionine--tRNA ligase, mitochondrial (P22438; physiological direction left-to-right; curator inference; PMID:2645139)
- Acaryochloris marina (strain MBIC 11017): metG1, Methionine--tRNA ligase 1 (A8ZQ66; physiological direction left-to-right; by sequence model)
- Acidithiobacillus ferrooxidans (strain ATCC 23270 / DSM 14882 / CIP 104768 / NCIMB 8455) (Ferrobacillus ferrooxidans (strain ATCC 23270)): metG, Methionine--tRNA ligase (B7J7Y5; physiological direction left-to-right; by sequence model)
- Acidithiobacillus ferrooxidans (strain ATCC 53993 / BNL-5-31) (Leptospirillum ferrooxidans (ATCC 53993)): metG, Methionine--tRNA ligase (B5ENA8; physiological direction left-to-right; by sequence model)
- Acidovorax ebreus (strain TPSY) (Diaphorobacter sp. (strain TPSY)): metG, Methionine--tRNA ligase (B9MEX0; physiological direction left-to-right; by sequence model)
- Acidovorax sp. (strain JS42): metG, Methionine--tRNA ligase (A1WBH1; physiological direction left-to-right; by sequence model)
- Acinetobacter baylyi (strain ATCC 33305 / BD413 / ADP1): metG, Methionine--tRNA ligase (Q6FE36; physiological direction left-to-right; by sequence model)
- Actinobacillus pleuropneumoniae serotype 3 (strain JL03): metG, Methionine--tRNA ligase (B0BTA2; physiological direction left-to-right; by sequence model)
- Actinobacillus pleuropneumoniae serotype 5b (strain L20): metG, Methionine--tRNA ligase (A3MZ70; physiological direction left-to-right; by sequence model)
- Actinobacillus pleuropneumoniae serotype 7 (strain AP76): metG, Methionine--tRNA ligase (B3H0J7; physiological direction left-to-right; by sequence model)
- Actinobacillus succinogenes (strain ATCC 55618 / DSM 22257 / CCUG 43843 / 130Z): metG, Methionine--tRNA ligase (A6VQD5; physiological direction left-to-right; by sequence model)
- Aeromonas hydrophila subsp. hydrophila (strain ATCC 7966 / DSM 30187 / BCRC 13018 / CCUG 14551 / JCM 1027 / KCTC 2358 / NCIMB 9240 / NCTC 8049): metG, Methionine--tRNA ligase (A0KKF6; physiological direction left-to-right; by sequence model)
- Aeropyrum pernix (strain ATCC 700893 / DSM 11879 / JCM 9820 / NBRC 100138 / K1): metG, Methionine--tRNA ligase (Q9YCY3; physiological direction left-to-right; by sequence model)
- Agrobacterium fabrum (strain C58 / ATCC 33970) (Agrobacterium tumefaciens (strain C58)): metG, Methionine--tRNA ligase (Q8UFA2; physiological direction left-to-right; by sequence model)
- Albidiferax ferrireducens (strain ATCC BAA-621 / DSM 15236 / T118) (Rhodoferax ferrireducens): metG, Methionine--tRNA ligase (Q21TB9; physiological direction left-to-right; by sequence model)
- Alcanivorax borkumensis (strain ATCC 700651 / DSM 11573 / NCIMB 13689 / SK2): metG, Methionine--tRNA ligase (Q0VP51; physiological direction left-to-right; by sequence model)
- Aliivibrio fischeri (strain ATCC 700601 / ES114) (Vibrio fischeri): metG, Methionine--tRNA ligase (Q5E3Z7; physiological direction left-to-right; by sequence model)
- Aliivibrio fischeri (strain MJ11) (Vibrio fischeri): metG, Methionine--tRNA ligase (B5FG53; physiological direction left-to-right; by sequence model)
- Aliivibrio salmonicida (strain LFI1238) (Vibrio salmonicida (strain LFI1238)): metG, Methionine--tRNA ligase (B6EIY5; physiological direction left-to-right; by sequence model)
- Alkalilimnicola ehrlichii (strain ATCC BAA-1101 / DSM 17681 / MLHE-1): metG, Methionine--tRNA ligase (Q0AAG6; physiological direction left-to-right; by sequence model)
- Alkaliphilus oremlandii (strain OhILAs) (Clostridium oremlandii (strain OhILAs)): metG1, Methionine--tRNA ligase 1 (A8MG12; physiological direction left-to-right; by sequence model)
- Aquifex aeolicus (strain VF5): metG, Methionine--tRNA ligase (O67298; physiological direction left-to-right; by sequence model)
- Arabidopsis thaliana (Mouse-ear cress): OVA1, Methionine--tRNA ligase, chloroplastic/mitochondrial (Q9M2T9; curator inference); At4g13780, Methionine--tRNA ligase, cytoplasmic (Q9SVN5; curator inference)
- Archaeoglobus fulgidus (strain ATCC 49558 / DSM 4304 / JCM 9628 / NBRC 100126 / VC-16): metG, Methionine--tRNA ligase (O28819; physiological direction left-to-right; by sequence model)
- Aromatoleum aromaticum (strain DSM 19018 / LMG 30748 / EbN1) (Azoarcus sp. (strain EbN1)): metG, Methionine--tRNA ligase (Q5P239; physiological direction left-to-right; by sequence model)
- Azoarcus olearius: metG, Methionine--tRNA ligase (A1KAG3; physiological direction left-to-right; by sequence model)
- Azotobacter vinelandii (strain DJ / ATCC BAA-1303): metG, Methionine--tRNA ligase (C1DEF4; physiological direction left-to-right; by sequence model)
- Bacillus anthracis: metG1, Methionine--tRNA ligase 1 (Q81W03; physiological direction left-to-right; by sequence model); metG2, Methionine--tRNA ligase 2 (Q81XF9; physiological direction left-to-right; by sequence model)
- Bacillus anthracis (strain A0248): metG, Methionine--tRNA ligase (C3P025; physiological direction left-to-right; by sequence model)
- Bacillus anthracis (strain CDC 684 / NRRL 3495): metG, Methionine--tRNA ligase (C3LD96; physiological direction left-to-right; by sequence model)
- Bacillus cereus (strain 03BB102): metG, Methionine--tRNA ligase (C1EYD5; physiological direction left-to-right; by sequence model)
- Bacillus cereus (strain AH187): metG, Methionine--tRNA ligase (B7HVW2; physiological direction left-to-right; by sequence model)
- Bacillus cereus (strain AH820): metG, Methionine--tRNA ligase (B7JEJ3; physiological direction left-to-right; by sequence model)
- Bacillus cereus (strain ATCC 10987 / NRS 248): metG1, Methionine--tRNA ligase 1 (Q72Y44; physiological direction left-to-right; by sequence model)
- Bacillus cereus (strain ATCC 14579 / DSM 31 / CCUG 7414 / JCM 2152 / NBRC 15305 / NCIMB 9373 / NCTC 2599 / NRRL B-3711): metG2, Methionine--tRNA ligase 2 (Q815U6; physiological direction left-to-right; by sequence model); metG1, Methionine--tRNA ligase 1 (Q81JA8; physiological direction left-to-right; by sequence model)
- Bacillus cereus (strain B4264): metG, Methionine--tRNA ligase (B7HD62; physiological direction left-to-right; by sequence model)
- Bacillus cereus (strain G9842): metG, Methionine--tRNA ligase (B7INU9; physiological direction left-to-right; by sequence model)
- Bacillus cereus (strain Q1): metG, Methionine--tRNA ligase (B9J4E0; physiological direction left-to-right; by sequence model)
- Bacillus mycoides (strain KBAB4) (Bacillus weihenstephanensis): metG, Methionine--tRNA ligase (A9VP41; physiological direction left-to-right; by sequence model)
- Bacillus subtilis (strain 168): metG, Methionine--tRNA ligase (P37465; physiological direction left-to-right; by sequence model)
- Bacillus thuringiensis (strain Al Hakam): metG1, Methionine--tRNA ligase 1 (A0RKM3; physiological direction left-to-right; by sequence model)
- Bacillus thuringiensis subsp. konkukian (strain 97-27): metG1, Methionine--tRNA ligase 1 (Q6HBM0; physiological direction left-to-right; by sequence model)
- Bacteroides fragilis (strain ATCC 25285 / DSM 2151 / CCUG 4856 / JCM 11019 / LMG 10263 / NCTC 9343 / Onslow / VPI 2553 / EN-2): metG, Methionine--tRNA ligase (Q5L7I8; physiological direction left-to-right; by sequence model)
- Bacteroides fragilis (strain YCH46): metG, Methionine--tRNA ligase (Q64MP7; physiological direction left-to-right; by sequence model)
- Bacteroides thetaiotaomicron (strain ATCC 29148 / DSM 2079 / JCM 5827 / CCUG 10774 / NCTC 10582 / VPI-5482 / E50): metG, Methionine--tRNA ligase (Q8A3M1; physiological direction left-to-right; by sequence model)
- Baumannia cicadellinicola subsp. Homalodisca coagulata: metG, Methionine--tRNA ligase (Q1LT75; physiological direction left-to-right; by sequence model)
- Bdellovibrio bacteriovorus (strain ATCC 15356 / DSM 50701 / NCIMB 9529 / HD100): metG, Methionine--tRNA ligase (Q6MMA3; physiological direction left-to-right; by sequence model)
- Beutenbergia cavernae (strain ATCC BAA-8 / DSM 12333 / CCUG 43141 / JCM 11478 / NBRC 16432 / NCIMB 13614 / HKI 0122): metG, Methionine--tRNA ligase (C5C046; physiological direction left-to-right; by sequence model)
- Bifidobacterium adolescentis (strain ATCC 15703 / DSM 20083 / NCTC 11814 / E194a): metG, Methionine--tRNA ligase (A1A3N3; physiological direction left-to-right; by sequence model)
- Bifidobacterium animalis subsp. lactis (strain AD011): metG, Methionine--tRNA ligase (B8DT48; physiological direction left-to-right; by sequence model)
- Bifidobacterium longum (strain NCC 2705): metG, Methionine--tRNA ligase (P59076; physiological direction left-to-right; by sequence model)
- Bifidobacterium longum subsp. infantis (strain ATCC 15697 / DSM 20088 / JCM 1222 / NCTC 11817 / S12): metG, Methionine--tRNA ligase (B7GP85; physiological direction left-to-right; by sequence model)
- Blochmanniella floridana: metG, Methionine--tRNA ligase (Q7VRX4; physiological direction left-to-right; by sequence model)
- Blochmanniella pennsylvanica (strain BPEN): metG, Methionine--tRNA ligase (Q492J8; physiological direction left-to-right; by sequence model)
- Bordetella avium (strain 197N): metG, Methionine--tRNA ligase (Q2KYS4; physiological direction left-to-right; by sequence model)
- Bordetella bronchiseptica (strain ATCC BAA-588 / NCTC 13252 / RB50) (Alcaligenes bronchisepticus): metG, Methionine--tRNA ligase (Q7WP45; physiological direction left-to-right; by sequence model)
- Bordetella parapertussis (strain 12822 / ATCC BAA-587 / NCTC 13253): metG, Methionine--tRNA ligase (Q7W1D8; physiological direction left-to-right; by sequence model)
- Bordetella pertussis (strain Tohama I / ATCC BAA-589 / NCTC 13251): metG, Methionine--tRNA ligase (Q7W0F7; physiological direction left-to-right; by sequence model)
- Borrelia duttonii (strain Ly): metG, Methionine--tRNA ligase (B5RME0; physiological direction left-to-right; by sequence model)
- Borrelia garinii subsp. bavariensis (strain ATCC BAA-2496 / DSM 23469 / PBi) (Borreliella bavariensis): metG, Methionine--tRNA ligase (Q660T5; physiological direction left-to-right; by sequence model)
- Borrelia hermsii (strain HS1 / DAH): metG, Methionine--tRNA ligase (B2S0T6; physiological direction left-to-right; by sequence model)
- Borrelia recurrentis (strain A1): metG, Methionine--tRNA ligase (B5RPT6; physiological direction left-to-right; by sequence model)
- Borrelia turicatae (strain 91E135): metG, Methionine--tRNA ligase (A1R019; physiological direction left-to-right; by sequence model)
- Borreliella afzelii (strain PKo) (Borrelia afzelii): metG, Methionine--tRNA ligase (Q0SMS1; physiological direction left-to-right; by sequence model)
- Borreliella burgdorferi (strain ATCC 35210 / DSM 4680 / CIP 102532 / B31) (Borrelia burgdorferi): metG, Methionine--tRNA ligase (Q44951; physiological direction left-to-right; by sequence model)
- Borreliella burgdorferi (strain ZS7) (Borrelia burgdorferi): metG, Methionine--tRNA ligase (B7J2F0; physiological direction left-to-right; by sequence model)
- Bos taurus (Bovine): MARS2, Methionine--tRNA ligase, mitochondrial (A6H7E1); MARS1, Methionine--tRNA ligase, cytoplasmic (Q2T9L8; by similarity)
- Brucella melitensis biotype 1 (strain ATCC 23456 / CCUG 17765 / NCTC 10094 / 16M): metG, Methionine--tRNA ligase (Q8YH17; physiological direction left-to-right; by sequence model)
- Brucella suis biovar 1 (strain 1330): metG, Methionine--tRNA ligase (P59078; physiological direction left-to-right; by sequence model)
- Buchnera aphidicola subsp. Acyrthosiphon pisum (strain 5A): metG, Methionine--tRNA ligase (B8D8R1; physiological direction left-to-right; by sequence model)
- Buchnera aphidicola subsp. Acyrthosiphon pisum (strain APS) (Acyrthosiphon pisum symbiotic bacterium): metG, Methionine--tRNA ligase (P57210; physiological direction left-to-right; by sequence model)
- Buchnera aphidicola subsp. Acyrthosiphon pisum (strain Tuc7): metG, Methionine--tRNA ligase (B8D715; physiological direction left-to-right; by sequence model)
- Buchnera aphidicola subsp. Baizongia pistaciae (strain Bp): metG, Methionine--tRNA ligase (Q89AX4; physiological direction left-to-right; by sequence model)
- Buchnera aphidicola subsp. Schizaphis graminum (strain Sg): metG, Methionine--tRNA ligase (Q9ZHD7; physiological direction left-to-right; by sequence model)
- Burkholderia ambifaria (strain ATCC BAA-244 / DSM 16087 / CCUG 44356 / LMG 19182 / AMMD) (Burkholderia cepacia (strain AMMD)): metG, Methionine--tRNA ligase (Q0BCT3; physiological direction left-to-right; by sequence model)
- Burkholderia ambifaria (strain MC40-6): metG, Methionine--tRNA ligase (B1YUT2; physiological direction left-to-right; by sequence model)
- Burkholderia cenocepacia (strain ATCC BAA-245 / DSM 16553 / LMG 16656 / NCTC 13227 / J2315 / CF5610) (Burkholderia cepacia (strain J2315)): metG, Methionine--tRNA ligase (B4E8E0; physiological direction left-to-right; by sequence model)
- Burkholderia cenocepacia (strain HI2424): metG, Methionine--tRNA ligase (A0K9L0; physiological direction left-to-right; by sequence model)
- Burkholderia lata (strain ATCC 17760 / DSM 23089 / LMG 22485 / NCIMB 9086 / R18194 / 383): metG, Methionine--tRNA ligase (Q39DV4; physiological direction left-to-right; by sequence model)
- Burkholderia mallei (strain ATCC 23344): metG, Methionine--tRNA ligase (Q62LE0; physiological direction left-to-right; by sequence model)
- Burkholderia mallei (strain NCTC 10229): metG, Methionine--tRNA ligase (A2SAF7; physiological direction left-to-right; by sequence model)
- Burkholderia mallei (strain NCTC 10247): metG, Methionine--tRNA ligase (A3MLM5; physiological direction left-to-right; by sequence model)
- Burkholderia mallei (strain SAVP1): metG, Methionine--tRNA ligase (A1V5W0; physiological direction left-to-right; by sequence model)
- Burkholderia multivorans (strain ATCC 17616 / 249): metG, Methionine--tRNA ligase (A9AHJ8; physiological direction left-to-right; by sequence model)
- Burkholderia orbicola (strain AU 1054): metG, Methionine--tRNA ligase (Q1BUH6; physiological direction left-to-right; by sequence model)
- Burkholderia orbicola (strain MC0-3): metG, Methionine--tRNA ligase (B1JWS3; physiological direction left-to-right; by sequence model)
- Burkholderia pseudomallei (strain 1106a): metG, Methionine--tRNA ligase (A3NSL6; physiological direction left-to-right; by sequence model)
- Burkholderia pseudomallei (strain 1710b): metG, Methionine--tRNA ligase (Q3JUY1; physiological direction left-to-right; by sequence model)
- Burkholderia pseudomallei (strain 668): metG, Methionine--tRNA ligase (A3N6Y1; physiological direction left-to-right; by sequence model)
- Burkholderia pseudomallei (strain K96243): metG, Methionine--tRNA ligase (Q63W90; physiological direction left-to-right; by sequence model)
- Burkholderia thailandensis (strain ATCC 700388 / DSM 13276 / CCUG 48851 / CIP 106301 / E264): metG, Methionine--tRNA ligase (Q2T087; physiological direction left-to-right; by sequence model)
- Burkholderia vietnamiensis (strain G4 / LMG 22486) (Burkholderia cepacia (strain R1808)): metG, Methionine--tRNA ligase (A4JGW6; physiological direction left-to-right; by sequence model)
- Caenorhabditis elegans: mars-1, Methionine--tRNA ligase, cytoplasmic (Q20970)
- Caldanaerobacter subterraneus subsp. tengcongensis (strain DSM 15242 / JCM 11007 / NBRC 100824 / MB4) (Thermoanaerobacter tengcongensis): metG, Methionine--tRNA ligase (Q8RDD1; physiological direction left-to-right; by sequence model)
- Caldivirga maquilingensis (strain ATCC 700844 / DSM 13496 / JCM 10307 / IC-167): metG, Methionine--tRNA ligase (A8MA54; physiological direction left-to-right; by sequence model)
- Campylobacter jejuni subsp. jejuni serotype O:2 (strain ATCC 700819 / NCTC 11168): metG, Methionine--tRNA ligase (Q9PP85; physiological direction left-to-right; by sequence model)
- Candida albicans (Yeast): MSM1, Methionine--tRNA ligase, mitochondrial (O74634)
- Caulobacter sp. (strain K31): metG, Methionine--tRNA ligase (B0T3J0; physiological direction left-to-right; by sequence model)
- Caulobacter vibrioides (strain ATCC 19089 / CIP 103742 / CB 15) (Caulobacter crescentus): metG, Methionine--tRNA ligase (Q9A884; physiological direction left-to-right; by sequence model)
- Caulobacter vibrioides (strain NA1000 / CB15N) (Caulobacter crescentus): metG, Methionine--tRNA ligase (B8H5U4; physiological direction left-to-right; by sequence model)
- Cereibacter sphaeroides (strain ATCC 17023 / DSM 158 / JCM 6121 / CCUG 31486 / LMG 2827 / NBRC 12203 / NCIMB 8253 / ATH 2.4.1.) (Rhodobacter sphaeroides): metG, Methionine--tRNA ligase (Q3J0T3; physiological direction left-to-right; by sequence model)
- Cereibacter sphaeroides (strain ATCC 17025 / ATH 2.4.3) (Rhodobacter sphaeroides): metG, Methionine--tRNA ligase (A4WV24; physiological direction left-to-right; by sequence model)
- Cereibacter sphaeroides (strain ATCC 17029 / ATH 2.4.9) (Rhodobacter sphaeroides): metG, Methionine--tRNA ligase (A3PLG8; physiological direction left-to-right; by sequence model)
- Cereibacter sphaeroides (strain KD131 / KCTC 12085) (Rhodobacter sphaeroides): metG, Methionine--tRNA ligase (B9KKH3; physiological direction left-to-right; by sequence model)
- Chlamydia abortus (strain DSM 27085 / S26/3) (Chlamydophila abortus): metG, Methionine--tRNA ligase (Q5L5M3; physiological direction left-to-right; by sequence model)
- Chlamydia caviae (strain ATCC VR-813 / DSM 19441 / 03DC25 / GPIC) (Chlamydophila caviae): metG, Methionine--tRNA ligase (Q822N0; physiological direction left-to-right; by sequence model)
- Chlamydia felis (strain Fe/C-56) (Chlamydophila felis): metG, Methionine--tRNA ligase (Q255A6; physiological direction left-to-right; by sequence model)
- Chlamydia muridarum (strain MoPn / Nigg): metG, Methionine--tRNA ligase (Q9PL07; physiological direction left-to-right; by sequence model)
- Chlamydia pneumoniae (Chlamydophila pneumoniae): metG, Methionine--tRNA ligase (Q9Z959; physiological direction left-to-right; by sequence model)
- Chlamydia trachomatis serovar A (strain ATCC VR-571B / DSM 19440 / HAR-13): metG, Methionine--tRNA ligase (Q3KMZ0; physiological direction left-to-right; by sequence model)
- Chlamydia trachomatis serovar D (strain ATCC VR-885 / DSM 19411 / UW-3/Cx): metG, Methionine--tRNA ligase (O84035; physiological direction left-to-right; by sequence model)
- Chlamydia trachomatis serovar L2 (strain ATCC VR-902B / DSM 19102 / 434/Bu): metG, Methionine--tRNA ligase (B0B9D9; physiological direction left-to-right; by sequence model)
- Chlamydia trachomatis serovar L2b (strain UCH-1/proctitis): metG, Methionine--tRNA ligase (B0BB18; physiological direction left-to-right; by sequence model)
- Chlorobaculum tepidum (strain ATCC 49652 / DSM 12025 / NBRC 103806 / TLS) (Chlorobium tepidum): metG, Methionine--tRNA ligase (P59077; physiological direction left-to-right; by sequence model)
- Chlorobium chlorochromatii (strain CaD3): metG, Methionine--tRNA ligase (Q3AQR4; physiological direction left-to-right; by sequence model)
- Chlorobium limicola (strain DSM 245 / NBRC 103803 / 6330): metG, Methionine--tRNA ligase (B3ECI3; physiological direction left-to-right; by sequence model)
- Chlorobium luteolum (strain DSM 273 / BCRC 81028 / 2530) (Pelodictyon luteolum): metG, Methionine--tRNA ligase (Q3B3N3; physiological direction left-to-right; by sequence model)
- Chlorobium phaeobacteroides (strain DSM 266 / SMG 266 / 2430): metG, Methionine--tRNA ligase (A1BF81; physiological direction left-to-right; by sequence model)
- Chlorobium phaeovibrioides (strain DSM 265 / 1930) (Prosthecochloris vibrioformis (strain DSM 265)): metG, Methionine--tRNA ligase (A4SE77; physiological direction left-to-right; by sequence model)
- Chloroflexus aggregans (strain MD-66 / DSM 9485): metG, Methionine--tRNA ligase (B8G6F7; physiological direction left-to-right; by sequence model)
- Chloroflexus aurantiacus (strain ATCC 29364 / DSM 637 / Y-400-fl): metG, Methionine--tRNA ligase (B9LDY3; physiological direction left-to-right; by sequence model)
- Chloroflexus aurantiacus (strain ATCC 29366 / DSM 635 / J-10-fl): metG, Methionine--tRNA ligase (A9WKM1; physiological direction left-to-right; by sequence model)
- Chloroherpeton thalassium (strain ATCC 35110 / GB-78): metG, Methionine--tRNA ligase (B3QT85; physiological direction left-to-right; by sequence model)
- Christiangramia forsetii (strain DSM 17595 / CGMCC 1.15422 / KT0803) (Gramella forsetii): metG, Methionine--tRNA ligase (A0M5Z9; physiological direction left-to-right; by sequence model)
- Chromobacterium violaceum (strain ATCC 12472 / DSM 30191 / JCM 1249 / CCUG 213 / NBRC 12614 / NCIMB 9131 / NCTC 9757 / MK): metG, Methionine--tRNA ligase (Q7NYR7; physiological direction left-to-right; by sequence model)
- Chromohalobacter israelensis (strain ATCC BAA-138 / DSM 3043 / CIP 106854 / NCIMB 13768 / 1H11) (Chromohalobacter salexigens): metG, Methionine--tRNA ligase (Q1QVN7; physiological direction left-to-right; by sequence model)
- Citrobacter koseri (strain ATCC BAA-895 / CDC 4225-83 / SGSC4696): metG, Methionine--tRNA ligase (A8AEB2; physiological direction left-to-right; by sequence model)
- Clostridium acetobutylicum (strain ATCC 824 / DSM 792 / JCM 1419 / IAM 19013 / LMG 5710 / NBRC 13948 / NRRL B-527 / VKM B-1787 / 2291 / W): metG, Methionine--tRNA ligase (Q97EW5; physiological direction left-to-right; by sequence model)
- Clostridium perfringens (strain 13 / Type A): metG, Methionine--tRNA ligase (Q8XHG1; physiological direction left-to-right; by sequence model)
- Clostridium tetani (strain Massachusetts / E88): metG, Methionine--tRNA ligase (Q899D9; physiological direction left-to-right; by sequence model)
- Colwellia psychrerythraea (strain 34H / ATCC BAA-681) (Vibrio psychroerythus): metG, Methionine--tRNA ligase (Q480H5; physiological direction left-to-right; by sequence model)
- Corynebacterium diphtheriae (strain ATCC 700971 / NCTC 13129 / Biotype gravis): metG, Methionine--tRNA ligase (Q6NIA5; physiological direction left-to-right; by sequence model)
- Corynebacterium efficiens (strain DSM 44549 / YS-314 / AJ 12310 / JCM 11189 / NBRC 100395): metG, Methionine--tRNA ligase (Q8FR00; physiological direction left-to-right; by sequence model)
- Corynebacterium glutamicum (strain ATCC 13032 / DSM 20300 / JCM 1318 / BCRC 11384 / CCUG 27702 / LMG 3730 / NBRC 12168 / NCIMB 10025 / NRRL B-2784 / 534): metG, Methionine--tRNA ligase (Q8NRZ4; physiological direction left-to-right; by sequence model)
- Corynebacterium glutamicum (strain R): metG, Methionine--tRNA ligase (A4QCN5; physiological direction left-to-right; by sequence model)
- Corynebacterium jeikeium (strain K411): metG, Methionine--tRNA ligase (Q4JU18; physiological direction left-to-right; by sequence model)
- Corynebacterium kroppenstedtii (strain DSM 44385 / JCM 11950 / CIP 105744 / CCUG 35717): metG, Methionine--tRNA ligase (C4LHI6; physiological direction left-to-right; by sequence model)
- Corynebacterium urealyticum (strain ATCC 43042 / DSM 7109): metG, Methionine--tRNA ligase (B1VFI1; physiological direction left-to-right; by sequence model)
- Coxiella burnetii (strain CbuG_Q212) (Coxiella burnetii (strain Q212)): metG, Methionine--tRNA ligase (B6J3N7; physiological direction left-to-right; by sequence model)
- Coxiella burnetii (strain CbuK_Q154) (Coxiella burnetii (strain Q154)): metG, Methionine--tRNA ligase (B6J4V8; physiological direction left-to-right; by sequence model)
- Coxiella burnetii (strain Dugway 5J108-111): metG, Methionine--tRNA ligase (A9KDF8; physiological direction left-to-right; by sequence model)
- Coxiella burnetii (strain RSA 331 / Henzerling II): metG, Methionine--tRNA ligase (A9NA60; physiological direction left-to-right; by sequence model)
- Coxiella burnetii (strain RSA 493 / Nine Mile phase I): metG, Methionine--tRNA ligase (Q83B24; physiological direction left-to-right; by sequence model)
- Cricetulus griseus (Chinese hamster) (Cricetulus barabensis griseus): Mars1, Methionine--tRNA ligase, cytoplasmic (A0A9J7F5X6; physiological direction left-to-right; by similarity)
- Cronobacter sakazakii (strain ATCC BAA-894) (Enterobacter sakazakii): metG, Methionine--tRNA ligase (A7MHL3; physiological direction left-to-right; by sequence model)
- Cupriavidus metallidurans (strain ATCC 43123 / DSM 2839 / NBRC 102507 / CH34) (Ralstonia metallidurans): metG, Methionine--tRNA ligase (Q1LJN4; physiological direction left-to-right; by sequence model)
- Cupriavidus necator (strain ATCC 17699 / DSM 428 / KCTC 22496 / NCIMB 10442 / H16 / Stanier 337) (Ralstonia eutropha): metG, Methionine--tRNA ligase (Q0K7K0; physiological direction left-to-right; by sequence model)
- Cupriavidus pinatubonensis (strain JMP 134 / LMG 1197) (Cupriavidus necator (strain JMP 134)): metG, Methionine--tRNA ligase (Q474X7; physiological direction left-to-right; by sequence model)
- Cupriavidus taiwanensis (strain DSM 17343 / BCRC 17206 / CCUG 44338 / CIP 107171 / LMG 19424 / R1) (Ralstonia taiwanensis (strain LMG 19424)): metG, Methionine--tRNA ligase (B3R678; physiological direction left-to-right; by sequence model)
- Cutibacterium acnes (strain DSM 16379 / KPA171202) (Propionibacterium acnes): metG, Methionine--tRNA ligase (Q6A707; physiological direction left-to-right; by sequence model)
- Cytophaga hutchinsonii (strain ATCC 33406 / DSM 1761 / CIP 103989 / NBRC 15051 / NCIMB 9469 / D465): metG, Methionine--tRNA ligase (Q11RM3; physiological direction left-to-right; by sequence model)
- Dechloromonas aromatica (strain RCB): metG, Methionine--tRNA ligase (Q47IK0; physiological direction left-to-right; by sequence model)
- Dehalococcoides mccartyi (strain ATCC BAA-2100 / JCM 16839 / KCTC 5957 / BAV1): metG, Methionine--tRNA ligase (A5FS74; physiological direction left-to-right; by sequence model)
- Dehalococcoides mccartyi (strain ATCC BAA-2266 / KCTC 15142 / 195) (Dehalococcoides ethenogenes (strain 195)): metG, Methionine--tRNA ligase (Q3Z9G6; physiological direction left-to-right; by sequence model)
